Inorganic Ion Transport and Metabolism in Escherichia coli NA114
Subsystem of iECNA114_1301, a genome-scale metabolic model of Escherichia coli NA114. It holds 117 reactions and 78 genes.
The model file names no subsystems; reactions are grouped by the subsystem or pathway that their identifiers have in BiGG, VMH, KEGG or MetaCyc, so a group may be only a fragment of its pathway.

- Silver [cytosol] + H+ [extracellular space] => Silver [extracellular space] + H+ [cytosol]. Silver transport out via proton antiport, encoded by cusC and cusX and cussB and cusA. MetaNetX MNXR95620.
- 2 Aerobactin + FADH2 => 2 Aerobactin minus Fe3 + FAD + 2 Fe2+ + 2 H+ in the cytosol. Aerobactin reductase, no gene assigned. MetaNetX MNXR95924.
- Aerobactin minus Fe3 [cytosol] + H+ [periplasm] => Aerobactin minus Fe3 [periplasm] + H+ [cytosol]. Aerobactin secretion (to periplasm), no gene assigned. MetaNetX MNXR95931.
- Fe2+ [cytosol] + H+ [periplasm] => Fe2+ [periplasm] + H+ [cytosol]. Iron (Fe+2) transport out via proton antiport (periplasm), encoded by fieF. Rhea 29441, 29439; MetaNetX MNXR99506.
- 4 Fe2+ + 4 H+ + O2 => 4 Iron (Fe3+) + 2 H2O in the periplasm. Ferroxidase (EC 1.16.3.1), encoded by yacK. Rhea 11437, 11149; KEGG R00078; MetaNetX MNXR99561.
- ATP [cytosol] + Iron (Fe3+) [periplasm] + H2O [cytosol] => ADP [cytosol] + Iron (Fe3+) [cytosol] + H+ [cytosol] + Phosphate [cytosol]. Iron (III) transport via ABC system (periplasm to cytoplasm) (EC 3.6.3.30), no gene assigned. Rhea 12335, 12332; MetaNetX MNXR99525.
- ATP [cytosol] + Fe2+ [periplasm] + H2O [cytosol] => ADP [cytosol] + Fe2+ [cytosol] + H+ [cytosol] + Phosphate [cytosol]. Iron (II) transport via ABC system (periplasm), encoded by foeB. MetaNetX MNXR99504.
- Fe2+ [periplasm] + H+ [periplasm] => Fe2+ [cytosol] + H+ [cytosol]. Iron (II) transport in via proton symport (periplasm), encoded by ECNA114_2473. Rhea 29579, 29582; MetaNetX MNXR99501.
- Fe2+ [periplasm] => Fe2+ [cytosol]. Iron (+2) transport in via permease (no H+), encoded by ygiE. Rhea 28488, 28487; MetaNetX MNXR99505.
- 2 Aerobactin + Reduced FMN => 2 Aerobactin minus Fe3 + 2 Fe2+ + FMN + 2 H+ in the cytosol. Aerobactin reductase, no gene assigned. MetaNetX MNXR95925.
- 2 Aerobactin + Reduced riboflavin => 2 Aerobactin minus Fe3 + 2 Fe2+ + 2 H+ + Riboflavin in the cytosol. Aerobactin reductase, no gene assigned. MetaNetX MNXR95926.
- Aerobactin minus Fe3 + Iron (Fe3+) => Aerobactin in the extracellular space. Aerobactin Fe-loading reaction (spontaneous), spontaneous (no gene). MetaNetX MNXR95928.
- 2 Coprogen + FADH2 => 2 Coprogen unloaded (no Fe(III)) + FAD + 2 Fe2+ + 2 H+ in the cytosol. Coprogen(Fe(III)) reductase, no gene assigned. MetaNetX MNXR96868.
- Coprogen unloaded (no Fe(III)) [cytosol] + H+ [periplasm] => Coprogen unloaded (no Fe(III)) [periplasm] + H+ [cytosol]. Coprogen unloaded secretion, no gene assigned. MetaNetX MNXR96872.
- Coprogen unloaded (no Fe(III)) [periplasm] + H+ [periplasm] => Coprogen unloaded (no Fe(III)) [extracellular space] + H+ [cytosol]. Coprogen unloaded secretion (extracellular), no gene assigned. MetaNetX MNXR96871.
- Coprogen unloaded (no Fe(III)) + Iron (Fe3+) => Coprogen in the extracellular space. Coprogen Fe-loading reaction (spontaneaous), spontaneous (no gene). MetaNetX MNXR96874.
- 2 Coprogen + Reduced FMN => 2 Coprogen unloaded (no Fe(III)) + 2 Fe2+ + FMN + 2 H+ in the cytosol. Coprogen(Fe(III)) reductase, no gene assigned. MetaNetX MNXR96869.
- 2 Coprogen + Reduced riboflavin => 2 Coprogen unloaded (no Fe(III)) + 2 Fe2+ + 2 H+ + Riboflavin in the cytosol. Coprogen(Fe(III)) reductase, no gene assigned. MetaNetX MNXR96870.
- ATP [cytosol] + Cu+ [cytosol] + H2O [cytosol] => ADP [cytosol] + Cu+ [periplasm] + H+ [cytosol] + Phosphate [cytosol]. Copper (Cu +1) ABC transporter (periplasm) (EC 3.6.3.54), encoded by copA. Rhea 25795, 25794; MetaNetX MNXR96949.
- 4 Cu+ + 4 H+ + O2 => 4 Copper + 2 H2O in the periplasm. Cuprous Oxidase (Cu+1) (EC 1.16.3), encoded by yacK. Rhea 30086, 30085; MetaNetX MNXR96948.
- Copper [periplasm] => Copper [cytosol]. Copper transport in via permease (no H+), encoded by ygiE. Rhea 28705, 28706; MetaNetX MNXR96951.
- ATP [cytosol] + Copper [cytosol] + H2O [cytosol] => ADP [cytosol] + Copper [periplasm] + H+ [cytosol] + Phosphate [cytosol]. Copper (Cu+2) ABC transporter (periplasm) (EC 3.6.3.4), encoded by zntA. Rhea 10376, 10377; MetaNetX MNXR96950.
- 2 Chloride [periplasm] + H+ [cytosol] => 2 Chloride [cytosol] + H+ [periplasm]. Chloride transport out via proton antiport (2:1) (periplasm), encoded by yadQ or ECNA114_1638. Rhea 29569, 29567; MetaNetX MNXR96796.
- Hydrogen cyanide + Thiosulfate => H+ + Sulfite + Thiocyanate in the periplasm. Cyanide sulfurtransferase (periplasmic) (EC 2.8.1.1), encoded by pspE. Rhea 16883, 16884; KEGG R01931; MetaNetX MNXR138187.
- Calcium [cytosol] + H+ [periplasm] => Calcium [periplasm] + H+ [cytosol]. Calcium (Ca+2) transport out via proton antiport (periplasm), encoded by ECNA114_1382. MetaNetX MNXR96437.
- Calcium [cytosol] + Sodium [periplasm] <=> Calcium [periplasm] + Sodium [cytosol]. Calcium / sodium antiporter (1:1), encoded by yrbG. Rhea 29258, 29256; MetaNetX MNXR96460.
- ATP [cytosol] + Ferric 2,3-dihydroxybenzoylserine [periplasm] + H2O [cytosol] => ADP [cytosol] + Ferric 2,3-dihydroxybenzoylserine [cytosol] + H+ [cytosol] + Phosphate [cytosol]. Ferric 2,3-dihydroxybenzoylserine transport via ABC system (periplasm), encoded by fepB and fepC and fepD and fepG. MetaNetX MNXR99511.
- Ferric 2,3-dihydroxybenzoylserine => 2,3-dihydroxybenzoylserine + Iron (Fe3+) in the cytosol. Release of Fe(III) from ferric 2,3-dihydroxybenzoylserine, no gene assigned. MetaNetX MNXR99510.
- ATP [cytosol] + Fe(III)hydroxamate [periplasm] + H2O [cytosol] => ADP [cytosol] + Fe(III)hydroxamate [cytosol] + H+ [cytosol] + Phosphate [cytosol]. Ferric-dicitrate transport via ABC system (periplasm), encoded by fhuB and ECNA114_0142 and fhuD. MetaNetX MNXR99519.
- FADH2 + 2 Fe(III)hydroxamate => FAD + 2 Fe2+ + 2 Fe(III)hydoxamate, unloaded + 2 H+ in the cytosol. Fe(III)hydroxamate reductase, no gene assigned. MetaNetX MNXR99514.
- Fe(III)hydoxamate, unloaded [cytosol] + H+ [periplasm] => Fe(III)hydoxamate, unloaded [periplasm] + H+ [cytosol]. Fe(III)hydroxamate unloaded secretion, no gene assigned. MetaNetX MNXR99517.
- Fe(III)hydoxamate, unloaded [periplasm] + H+ [periplasm] => Fe(III)hydoxamate, unloaded [extracellular space] + H+ [cytosol]. Fe(III)hydroxamate unloaded secretion (extracellular), no gene assigned. MetaNetX MNXR99518.
- Iron (Fe3+) + Fe(III)hydoxamate, unloaded => Fe(III)hydroxamate in the extracellular space. Fe(III) hydroxamate Fe-loading reaction (spontaneaous), spontaneous (no gene). MetaNetX MNXR99520.
- 2 Fe(III)hydroxamate + Reduced FMN => 2 Fe2+ + 2 Fe(III)hydoxamate, unloaded + FMN + 2 H+ in the cytosol. Fe(III)hydroxamate reductase, no gene assigned. MetaNetX MNXR99515.
- 2 Fe(III)hydroxamate + Reduced riboflavin => 2 Fe2+ + 2 Fe(III)hydoxamate, unloaded + 2 H+ + Riboflavin in the cytosol. Fe(III)hydroxamate reductase, no gene assigned. MetaNetX MNXR99516.
- ATP [cytosol] + Ferrichrome [periplasm] + H2O [cytosol] => ADP [cytosol] + Ferrichrome [cytosol] + H+ [cytosol] + Phosphate [cytosol]. Ferrichrome transport via ABC system (periplasm) (EC 3.6.3.34), encoded by fhuB and ECNA114_0142 and fhuD. MetaNetX MNXR99535.
- FADH2 + 2 Ferrichrome => FAD + 2 Fe2+ + 2 Ferrichrome minus Fe(III) + 2 H+ in the cytosol. Ferrichrome reductase, no gene assigned. MetaNetX MNXR99530.
- Ferrichrome minus Fe(III) [cytosol] + H+ [periplasm] => Ferrichrome minus Fe(III) [periplasm] + H+ [cytosol]. Ferrichrome (minus Fe) secretion (to periplasm), no gene assigned. MetaNetX MNXR99534.
- Ferrichrome minus Fe(III) [periplasm] + H+ [periplasm] => Ferrichrome minus Fe(III) [extracellular space] + H+ [cytosol]. Ferrichrome (minus Fe) secretion (to extracellular), no gene assigned. MetaNetX MNXR99533.
- Iron (Fe3+) + Ferrichrome minus Fe(III) => Ferrichrome in the extracellular space. Ferrichrome Fe(III)-loading reaction (spontaneous), spontaneous (no gene). MetaNetX MNXR99536.
- 2 Ferrichrome + Reduced FMN => 2 Fe2+ + 2 Ferrichrome minus Fe(III) + FMN + 2 H+ in the cytosol. Ferrichrome reductase, no gene assigned. MetaNetX MNXR99531.
- 2 Ferrichrome + Reduced riboflavin => 2 Fe2+ + 2 Ferrichrome minus Fe(III) + 2 H+ + Riboflavin in the cytosol. Ferrichrome reductase, no gene assigned. MetaNetX MNXR99532.
- ATP [cytosol] + Fe-enterobactin [periplasm] + H2O [cytosol] => ADP [cytosol] + Fe-enterobactin [cytosol] + H+ [cytosol] + Phosphate [cytosol]. Fe-enterobactin transport via ABC system (periplasm) (EC 3.6.3.34), encoded by fepB and fepC and fepD and fepG. MetaNetX MNXR99546.
- Fe-enterobactin + 3 H2O => 3 2,3-dihydroxybenzoylserine + Iron (Fe3+) + 3 H+ in the cytosol. Enterochelin Esterase (Fe containing), encoded by fes. Rhea 30114, 30111; MetaNetX MNXR97935.
- FADH2 + 2 Fe-enterobactin => 2 Enterochelin + FAD + 2 Fe2+ + 2 H+ in the cytosol. Fe-enterobactin reduction (Fe(III)-unloading), no gene assigned. MetaNetX MNXR99543.
- Enterochelin + 3 H2O => 3 2,3-dihydroxybenzoylserine + 3 H+ in the cytosol. Enterochelin Esterase (EC 3.1.1), encoded by fes. Rhea 28021, 28019; MetaNetX MNXR97934.
- Enterochelin + H2O => 2-3-dihydroxybenzoylserine trimer in the cytosol. Enterobactin hydrolase, encoded by fes. MetaNetX MNXR97938.
- 2 Fe-enterobactin + Reduced FMN => 2 Enterochelin + 2 Fe2+ + FMN + 2 H+ in the cytosol. Fe-enterobactin reduction (Fe(III)-unloading), no gene assigned. MetaNetX MNXR99544.
- 2 Fe-enterobactin + Reduced riboflavin => 2 Enterochelin + 2 Fe2+ + 2 H+ + Riboflavin in the cytosol. Fe-enterobactin reduction (Fe(III)-unloading), no gene assigned. MetaNetX MNXR99545.
- Enterochelin [periplasm] + H+ [periplasm] => Enterochelin [extracellular space] + H+ [cytosol]. Enterochelin transport (secretion periplasm), encoded by tolC. MetaNetX MNXR99548.
- Enterochelin + Iron (Fe3+) => Fe-enterobactin in the extracellular space. Enterobactin Fe(III) binding (spontaneous), spontaneous (no gene). MetaNetX MNXR99547.
- ATP [cytosol] + Generic ferrioxamine-Fe-III [periplasm] + H2O [cytosol] => ADP [cytosol] + Generic ferrioxamine-Fe-III [cytosol] + H+ [cytosol] + Phosphate [cytosol]. Ferroxamine transport via ABC system (periplasm), encoded by fhuB and ECNA114_0142 and fhuD. MetaNetX MNXR143100.
- FADH2 + 2 Generic ferrioxamine-Fe-III => FAD + 2 Fe2+ + 2 Ferroxamine minus Fe(3) + 2 H+ in the cytosol. Ferroxamine reductase, encoded by fhuF. MetaNetX MNXR143097.
- Ferroxamine minus Fe(3) [cytosol] + H+ [periplasm] => Ferroxamine minus Fe(3) [periplasm] + H+ [cytosol]. Ferroxamine (minus Fe3) secretion (to periplasm), no gene assigned. MetaNetX MNXR99555.
- Ferroxamine minus Fe(3) [periplasm] + H+ [periplasm] => Ferroxamine minus Fe(3) [extracellular space] + H+ [cytosol]. Ferroxamine (minus Fe3) secretion (to extracellular), no gene assigned. MetaNetX MNXR99554.
- Iron (Fe3+) + Ferroxamine minus Fe(3) => Generic ferrioxamine-Fe-III in the extracellular space. Ferroxamine Fe3-loading reaction (spontaneous), spontaneous (no gene). MetaNetX MNXR143101.
- 2 Generic ferrioxamine-Fe-III + Reduced FMN => 2 Fe2+ + 2 Ferroxamine minus Fe(3) + FMN + 2 H+ in the cytosol. Ferroxamine reductase, encoded by fhuF. MetaNetX MNXR143098.
- 2 Generic ferrioxamine-Fe-III + Reduced riboflavin => 2 Fe2+ + 2 Ferroxamine minus Fe(3) + 2 H+ + Riboflavin in the cytosol. Ferroxamine reductase, encoded by fhuF. MetaNetX MNXR143099.
- Reduced FMN + Isethionic acid + O2 => FMN + Glycolaldehyde + H2O + H+ + Sulfite in the cytosol. FMNH2-dependent monooxygenase (EC 1.14.14.5), encoded by ycbN. Rhea 29718, 29715; MetaNetX MNXR99485.
- Reduced FMN + Methanesulfonate + O2 => Formaldehyde + FMN + H2O + H+ + Sulfite in the cytosol. FMNH2-dependent monooxygenase (methanesulfonate) (EC 1.14.14.34, 1.14.14.5), encoded by ycbN. Rhea 29307, 29309; KEGG R10206; MetaNetX MNXR99487.
- Ethanesulfonate + Reduced FMN + O2 => Acetaldehyde + FMN + H2O + H+ + Sulfite in the cytosol. FMNH2-dependent monooxygenase (ethanesulfonate), encoded by ycbN. Rhea 29730, 29727; MetaNetX MNXR99489.
- Butanesulfonate + Reduced FMN + O2 => Butanal + FMN + H2O + H+ + Sulfite in the cytosol. FMNH2-dependent monooxygenase (butanesulfonate) (EC 1.14.14.5), encoded by ycbN. MetaNetX MNXR99491.
- Reduced FMN + O2 + Sulfoacetate => FMN + Glyoxylate + H2O + H+ + Sulfite in the cytosol. FMNH2-dependent monooxygenase (sulfoacetate), encoded by ycbN. Rhea 29312, 29311; MetaNetX MNXR99495.
- ATP [cytosol] + Fe(III)dicitrate [periplasm] + H2O [cytosol] => ADP [cytosol] + 2 Citrate [cytosol] + Iron (Fe3+) [cytosol] + H+ [cytosol] + Phosphate [cytosol]. Iron transport from ferric-dicitrate via ABC system (periplasm), encoded by fecB and fecC and fecD2 and fecE. MetaNetX MNXR99508.
- Hydrogen sulfide + 2 O2 => 2 H+ + Sulfate in the cytosol. Hydrogen sulfide oxidation, no gene assigned. MetaNetX MNXR100493.
- ATP [cytosol] + H2O [cytosol] + Mercury charged 2 [cytosol] => ADP [cytosol] + H+ [cytosol] + Mercury charged 2 [periplasm] + Phosphate [cytosol]. Mercury (Hg+2) ABC transporter (periplasm), encoded by zntA. MetaNetX MNXR100623.
- H+ [periplasm] + Mercury charged 2 [cytosol] => H+ [cytosol] + Mercury charged 2 [periplasm]. Mercury (Hg+2) transport out via proton antiport (periplasm), encoded by fieF. MetaNetX MNXR100624.
- ATP [cytosol] + H2O [cytosol] + Molybdate [periplasm] => ADP [cytosol] + H+ [cytosol] + Molybdate [cytosol] + Phosphate [cytosol]. Molybdate transport via ABC system (periplasm) (EC 3.6.3.29), encoded by (modA and modB and modC) or (cysA and cysU and ECNA114_2499 and sbp) or (cysA and cysP and cysU and ECNA114_2499). Rhea 22020, 22023; MetaNetX MNXR101689.
- 2 H+ [cytosol] + Magnesium [periplasm] <=> 2 H+ [periplasm] + Magnesium [cytosol]. Magnesium (Mg+2) transport in/out via proton antiport (periplasm), no gene assigned. MetaNetX MNXR101508.
- Magnesium [periplasm] => Magnesium [cytosol]. Magnesium (+2) transport in via diffusion, encoded by corA. Rhea 29827, 29828; MetaNetX MNXR101507.
- ATP [cytosol] + H2O [cytosol] + Magnesium [periplasm] => ADP [cytosol] + H+ [cytosol] + Magnesium [cytosol] + Phosphate [cytosol]. Magnesium (Mg+2) ABC transporter (ubtake, periplasm) (EC 3.6.3.2), encoded by mgtA. Rhea 10261, 10262; MetaNetX MNXR101505.
- Nitrous oxide [periplasm] <=> Nitrous oxide [cytosol]. Nitrious oxide transport (diffusion), spontaneous (no gene). MetaNetX MNXR101797.
- Nitric oxide [periplasm] <=> Nitric oxide [cytosol]. NO transport (diffusion), spontaneous (no gene). MetaNetX MNXR101998.
- 3 H+ [periplasm] + 2 Sodium [cytosol] => 3 H+ [cytosol] + 2 Sodium [periplasm]. Sodium proton antiporter (H:NA is 1.5) (periplasm), encoded by nhaB. Rhea 29249, 29250; MetaNetX MNXR101914.
- 2 H+ [periplasm] + Sodium [cytosol] => 2 H+ [cytosol] + Sodium [periplasm]. Sodium proton antiporter (H:NA is 2) (periplasm), encoded by nhaA. Rhea 29252, 29251; MetaNetX MNXR101915.
- H+ [periplasm] + Sodium [cytosol] => H+ [cytosol] + Sodium [periplasm]. Sodium transport out via proton antiport (cytoplasm to periplasm), encoded by mdfA or ECNA114_1382. Rhea 29422, 29420; MetaNetX MNXR101803.
- Ammonium [periplasm] <=> Ammonium [cytosol]. Ammonia reversible transport (periplasm), encoded by amtB (can also be spontaneous). Rhea 28749, 28748; MetaNetX MNXR101950.
- O2 [periplasm] <=> O2 [cytosol]. O2 transport via diffusion (periplasm), spontaneous (no gene). MetaNetX MNXR102090.
- 2 H+ [periplasm] + Selenate [periplasm] => 2 H+ [cytosol] + Selenate [cytosol]. Selenate transport via proton symport (periplasm), encoded by cysA and cysP and cysU and ECNA114_2499. MetaNetX MNXR104328.
- Menaquinol 8 + Selenate => H2O + Menaquinone 8 + Selenite in the cytosol. Selenate reductase, encoded by ynfE and ynfF1 and dmsB2 and ynfH. Rhea 34939, 34940; MetaNetX MNXR104323.
- 4 Reduced glutathione + 2 H+ + Selenite => Selenodiglutathione + Oxidized glutathione + 3 H2O in the cytosol. Selenate glutathione reductase, no gene assigned. Rhea 34906, 34903; KEGG R09367; MetaNetX MNXR104318.
- Selenodiglutathione + H+ + NADPH => Glutathiolselenolate + Reduced glutathione + NADP+ in the cytosol. Selenate glutathione reductase II, no gene assigned. MetaNetX MNXR104319.
- Glutathiolselenolate + NADPH => Reduced glutathione + NADP+ + Selenide in the cytosol. Selenate glutathione reductase III, no gene assigned. MetaNetX MNXR104320.
- Arsenate + 2 Reduced glutathione => Arsenite + Oxidized glutathione + H2O in the cytosol. Arsenate reductase (EC 1.20.4.1), encoded by arsC and grxB. MetaNetX MNXR96113.
- H+ [periplasm] + Selenite [periplasm] => H+ [cytosol] + Selenite [cytosol]. Selenite transport via proton symport (periplasm), encoded by cysA and cysP and cysU and ECNA114_2499. MetaNetX MNXR104445.
- Sulfur dioxide [periplasm] <=> Sulfur dioxide [cytosol]. SO2 transport via diffusion (periplasm), spontaneous (no gene). MetaNetX MNXR104456.
- ATP [cytosol] + H2O [cytosol] + Sulfate [periplasm] => ADP [cytosol] + H+ [cytosol] + Phosphate [cytosol] + Sulfate [cytosol]. Sulfate transport via ABC system (periplasm) (EC 3.6.3.25), encoded by (cysA and cysP and cysU and ECNA114_2499) or (modA and modB and modC) or (cysA and cysU and ECNA114_2499 and sbp). Rhea 10192, 10193; MetaNetX MNXR104655.
- H+ [periplasm] + Sulfate [periplasm] => H+ [cytosol] + Sulfate [cytosol]. Sulfate transport in via proton symport (periplasm to cytoplasm), encoded by ychM. Rhea 28575, 28574; MetaNetX MNXR104466.
- ATP [cytosol] + H2O [cytosol] + Thiosulfate [periplasm] => ADP [cytosol] + H+ [cytosol] + Phosphate [cytosol] + Thiosulfate [cytosol]. Thiosulfate transport via ABC system (periplasm) (EC 3.6.3.25), encoded by (cysA and cysP and cysU and ECNA114_2499) or (cysA and cysU and ECNA114_2499 and sbp). Rhea 29872, 29873; MetaNetX MNXR104964.
- ATP [cytosol] + H2O [cytosol] + Tungstate [periplasm] => ADP [cytosol] + H+ [cytosol] + Phosphate [cytosol] + Tungstate [cytosol]. Tungstate transport via ABC system (periplasm) (EC 3.6.3.55), encoded by modA and modB and modC. Rhea 35030, 35028; MetaNetX MNXR104978.
- H+ [periplasm] + Phosphate [periplasm] <=> H+ [cytosol] + Phosphate [cytosol]. Phosphate reversible transport via symport (periplasm), encoded by pitB. Rhea 29939, 29941; MetaNetX MNXR102872.
- ATP [cytosol] + H2O [cytosol] + Phosphate [periplasm] => ADP [cytosol] + H+ [cytosol] + 2 Phosphate [cytosol]. Phosphate transport via ABC system (uptake, periplasm) (EC 3.6.3.27), encoded by pstA and pstB and pstC and pstS. Rhea 24441, 24442; MetaNetX MNXR102870.
- Iron (Fe3+) + Salmochelin-S2 => Salmochelin-S2-Fe-III in the extracellular space. Salmochelin s2 Fe III sequestration, spontaneous (no gene). MetaNetX MNXR104248.
- ATP [cytosol] + H2O [cytosol] + Salmochelin-S4-Fe-III [periplasm] => ADP [cytosol] + H+ [cytosol] + Phosphate [cytosol] + Salmochelin-S4-Fe-III [cytosol]. Salmochelin S4 Fe III transport via ABC system periplasm, encoded by fepB and fepC and fepD and fepG. MetaNetX MNXR104256.
- Iron (Fe3+) + Salmochelin-S4 => Salmochelin-S4-Fe-III in the extracellular space. Salmochelin S4 Fe III binding spontaneous, spontaneous (no gene). MetaNetX MNXR104257.
- ATP [cytosol] + H2O [cytosol] + Salmochelin-S2-Fe-III [periplasm] => ADP [cytosol] + H+ [cytosol] + Phosphate [cytosol] + Salmochelin-S2-Fe-III [cytosol]. Salmochelin s2 Fe III transport via ABC system periplasm, encoded by fepB and fepC and fepD and fepG. MetaNetX MNXR104247.
- Cadmium [periplasm] => Cadmium [cytosol]. Cadmium (+2) transport in via permease (no H+), encoded by ygiE. Rhea 28709, 28708; MetaNetX MNXR96499.
- ATP [cytosol] + Cadmium [cytosol] + H2O [cytosol] => ADP [cytosol] + Cadmium [periplasm] + H+ [cytosol] + Phosphate [cytosol]. Cadmium (Cd+2) ABC transporter (periplasm) (EC 3.6.3.46, 3.6.3.3), encoded by zntA. Rhea 12134, 12135; MetaNetX MNXR96495.
- Cadmium [cytosol] + H+ [periplasm] => Cadmium [periplasm] + H+ [cytosol]. Cadmium (Cd+2) transport out via proton antiport (periplasm), encoded by fieF or zitB. Rhea 28740, 28741; MetaNetX MNXR96497.
- ATP [cytosol] + Co2+ [cytosol] + H2O [cytosol] => ADP [cytosol] + Co2+ [periplasm] + H+ [cytosol] + Phosphate [cytosol]. Cobalt (Co+2) ABC transporter (periplasm), encoded by zntA. Rhea 32782, 32779; MetaNetX MNXR96819.
- Co2+ [periplasm] => Co2+ [cytosol]. Cobalt transport in via permease (no H+), encoded by ygiE or corA. Rhea 28579, 28580; MetaNetX MNXR96821.
- Co2+ [cytosol] + H+ [periplasm] => Co2+ [periplasm] + H+ [cytosol]. Cobalt (Co+2) transport out via proton antiport (periplasm), encoded by zitB or fieF. MetaNetX MNXR96820.
- ATP [cytosol] + H2O [cytosol] + Potassium [periplasm] => ADP [cytosol] + H+ [cytosol] + Potassium [cytosol] + Phosphate [cytosol]. Potassium ABC transporter (periplasm) (EC 3.6.3.10, 3.6.3.12), encoded by kdpA and kdpB and kdpC. Rhea 16777, 16778; MetaNetX MNXR100657.
- H+ [periplasm] + Potassium [cytosol] => H+ [cytosol] + Potassium [periplasm]. Potassium transport out via proton antiport (periplasm), encoded by ECNA114_1382 or mdfA or kefB or kefC. Rhea 29470, 29467; MetaNetX MNXR100939.
- H+ [periplasm] + Potassium [periplasm] => H+ [cytosol] + Potassium [cytosol]. Potassium transport in via proton symport (periplasm), encoded by (sapD and trkA and trkH) or ECNA114_1421 or trkD. Rhea 28490, 28493; MetaNetX MNXR100951.
- H+ [periplasm] + Manganese [cytosol] => H+ [cytosol] + Manganese [periplasm]. Manganese (Mn+2) transport out via proton antiport (periplasm), encoded by fieF or zitB. MetaNetX MNXR101669.
- Manganese [periplasm] => Manganese [cytosol]. Manganese transport in via permease (no H+), encoded by ygiE. Rhea 28702, 28699; MetaNetX MNXR101670.
- H+ [periplasm] + Nitrite [periplasm] <=> H+ [cytosol] + Nitrite [cytosol]. Nitrite transport in via proton symport, reversible (periplasm), encoded by nirC or narK. MetaNetX MNXR101984.
- Nitrite [cytosol] + Nitrate [periplasm] => Nitrite [periplasm] + Nitrate [cytosol]. Nitrate transport in via nitrite antiport (periplasm), encoded by narK. Rhea 28746, 28743; MetaNetX MNXR101995.
- ATP [cytosol] + H2O [cytosol] + Nickel [cytosol] => ADP [cytosol] + H+ [cytosol] + Nickel [periplasm] + Phosphate [cytosol]. Nickle (Ni+2) ABC transporter (periplasm) (EC 3.6.3.24), encoded by zntA. Rhea 15560, 15559; MetaNetX MNXR101955.
- Nickel [periplasm] => Nickel [cytosol]. Nickel (+2) transport in via permease (no H+), encoded by corA. Rhea 29833, 29831; MetaNetX MNXR101958.
- H+ [periplasm] + Nickel [cytosol] => H+ [cytosol] + Nickel [periplasm]. Nickle (Ni+2) transport out via proton antiport (periplasm), encoded by fieF or zitB. MetaNetX MNXR101956.
- ATP [cytosol] + H2O [cytosol] + Nickel [periplasm] => ADP [cytosol] + H+ [cytosol] + Nickel [cytosol] + Phosphate [cytosol]. Nickel transport via ABC system (uptake, periplasm) (EC 3.6.3.24), encoded by (nikA and nikB and nikC and nikD and nikE) or mgtA. Rhea 15557, 15558; MetaNetX MNXR101959.
- ATP [cytosol] + H2O [cytosol] + Zinc [cytosol] => ADP [cytosol] + H+ [cytosol] + Phosphate [cytosol] + Zinc [periplasm]. Zinc (Zn+2) ABC transporter, efflux (periplasm) (EC 3.6.3.5), encoded by zntA. Rhea 20622, 20624; MetaNetX MNXR105277.
- Zinc [periplasm] => Zinc [cytosol]. Zinc transport in via permease (no H+), encoded by ygiE. Rhea 29353, 29351; MetaNetX MNXR105280.
- H+ [periplasm] + Zinc [cytosol] => H+ [cytosol] + Zinc [periplasm]. Zinc (Zn+2) transport out via proton antiport (periplasm), encoded by fieF or zitB. Rhea 28842, 28840; MetaNetX MNXR105278.
- ATP [cytosol] + H2O [cytosol] + Zinc [periplasm] => ADP [cytosol] + H+ [cytosol] + Phosphate [cytosol] + Zinc [cytosol]. Zinc (Zn+2) transport via ABC system (periplasm) (EC 3.6.3.5), encoded by znuA and znuB and znuC. Rhea 29796, 29798; MetaNetX MNXR105281.